Source: MetaCyc pathway diagram

Processes:
1. AMP + H2O + H+ => ammonium + IMP
   catalysed by: AMP deaminase (needs or is activated by ATP) (inhibited by GTP); AMP deaminase 2 (needs or is activated by ATP)
2. IMP + H2O + NAD+ <=> NADH + XMP + H+
   catalysed by: IMPD 2; inosine-5'-monophosphate dehydrogenase; IMPD 1 (inhibited by mizoribine 5'-monophosphate); GuaB (needs or is activated by K+, Cs+, Rb+, ammonium) (inhibited by 3-deaza-GMP, GMP, ribavirin-5'-monophosphate); IMPDH; IMP dehydrogenase
3. XMP + H2O => phosphate + xanthosine
   catalysed by: cN-II; 5'-NT
4. H2O + GMP => phosphate + guanosine
   catalysed by: cN-II; YrfG; 5'-nucleotidase (needs or is activated by Mg2+, Cu2+) (inhibited by phosphate, Cd2+, cyclic-GMP, cyclic-AMP, Pb2+, adenosine)
5. guanosine + H2O + H+ => ammonium + xanthosine
   catalysed by: guanosine deaminase (inhibited by Pb2+, p-chloromercuribenzoate, Zn2+, Cd2+, Cu2+)
6. H2O + xanthosine => D-ribofuranose + xanthine
   catalysed by: purine nucleosidase; RihC; ribonucleoside hydrolase
7. IMP + H2O => inosine + phosphate
   catalysed by: 5'-nucleotidase (needs or is activated by Cu2+, Mg2+) (inhibited by cyclic-AMP, phosphate, adenosine, cyclic-GMP); YrfG; YOR155C; PhoA; cN-II (needs or is activated by 2,3-diphospho-D-glycerate, GTP, dATP, ATP, Co2+, Zn2+, Mg2+) (inhibited by phosphate)
8. H2O + inosine => D-ribofuranose + hypoxanthine
   catalysed by: ribonucleoside hydrolase; RihC; purine nucleosidase
9. H2O + NAD+ + hypoxanthine => H+ + xanthine + NADH
   catalysed by: xanthine oxidoreductase; At4G34890 (inhibited by potassium cyanide, p-hydroxymercuribenzoate, allopurinol); XD; putative xanthine dehydrogenase (XdhB, XdhA, XdhC); purine hydroxylase (purine hydroxylase α subunit, purine hydroxylase γ subunit, purine hydroxylase δ subunit, purine hydroxylase β subunit)
10. guanosine + H2O => guanine + D-ribofuranose
   catalysed by: purine nucleosidase; guanosine deaminase
11. H+ + H2O + guanine => xanthine + ammonium
   catalysed by: guanine deaminase; guanine deaminase (inhibited by Zn2+); GuaD (needs or is activated by Zn2+) (inhibited by o-phenanthroline); guanine deaminase (needs or is activated by Zn2+ [cytoplasm], Mn2+ [cytoplasm]) (inhibited by 5-amino-4-imidazolecarboxyamide [cytoplasm], p-hydroxymercuribenzoate [cytoplasm]); guanine deaminase (inhibited by p-chloromercuribenzoate, adenine, guanosine, allopurinol, fluoride, adenosine, lumazine)
12. H2O + NAD+ + xanthine <=> H+ + urate + NADH
   catalysed by: xanthine oxidase; putative xanthine dehydrogenase (XdhB, XdhA, XdhC); xanthine dehydrogenase (xanthine dehydrogenase β subunit, xanthine dehydrogenase γ subunit, xanthine dehydrogenase α subunit) (needs or is activated by MoO2-molybdopterin cofactor, FAD, Se0, an iron-sulfur cluster) (inhibited by hydrogen cyanide); XDH; XD; At4G34890 (inhibited by p-hydroxymercuribenzoate, potassium cyanide, allopurinol); xanthine dehydrogenase; xanthine oxidoreductase

The pathway described above is: purine nucleotides degradation I (plants)

Identifier: PWY-5044
